Endothelial function and dysfunction: The role of autophagy
Autophagy in PE: Dispute, Role and Potential Target. Miao Xu, et al. Cell Prolif. 2025 Dec;58(12). PMC12686150, F3

Endothelial function and dysfunction: The role of autophagy. Endothelial cell responses to normal pregnancy (Normal autophagy; left) and Preeclampsia (dysregulated autophagy; right). Normal autophagy induces endothelial homeostasis through the PI3K/Akt and MAPK signalling pathway. The PI3K/Akt pathway then increasing vasodilation as well as reduce inflammatory processes while increasing angiogenesis. The MAPK promotes endothelial cell proliferation. Dysregulated autophagy promotes an increase in inflammatory (increased endothelial markers ICAM1 and VCAM1), endothelial cell death (apoptosis) and vasoconstriction (reduces NO biosynthesis). Three pathways have been identified: (i) oxidative stress activates autophagy‐related proteins, which meanwhile reduced angiogenesis; (ii) DAPK2 enhances mTOR signalling, which lose the protection to apoptosis; and (iii) FN1 promoted apoptosis and autophagy by inhibiting the PI3K/AKT/mTOR signalling

Text mining of the figure suggests these Homo sapiens genes: PIGF, MTOR, VCAM1, ICAM1, DAPK2, PECAM1, CDH5, FN1
